Organism: Pseudomonas aeruginosa PAO1
Source: PAMDB

Reactions of these enzymes among the pathway's metabolites:
1. N-(5-phosphoribosyl)-anthranilate => 1-(o-carboxyphenylamino)-1'-deoxyribulose 5'-phosphate; enzyme: Tryptophan biosynthesis protein trpCF (trpC)
2. 1-(o-carboxyphenylamino)-1'-deoxyribulose 5'-phosphate + Hydrogen ion => Water + Carbon dioxide; enzyme: Tryptophan biosynthesis protein trpCF (trpC)
3. 1-(o-carboxyphenylamino)-1'-deoxyribulose 5'-phosphate + Hydrogen ion => Water + Carbon dioxide + (1S,2R)-1-C-(indol-3-yl)glycerol 3-phosphate; enzyme: Tryptophan biosynthesis protein trpCF (trpC)
4. (1S,2R)-1-C-(indol-3-yl)glycerol 3-phosphate => D-Glyceraldehyde 3-phosphate + Indole; enzyme: Tryptophan synthase alpha chain (trpA)

Proteins:
2-oxoglutarate dehydrogenase E1 component (sucA, PA1585); Acetyl-CoA acetyltransferase (atoB, PA2001); Anthranilate synthase component 1 (trpE, PA0609); Anthranilate synthase component II (trpD, PA0650); Catalase HPII (katE, PA2147); Fatty acid oxidation complex subunit alpha (fadB, PA3014); Tryptophan biosynthesis protein trpCF (trpC, PA0651); Tryptophan synthase alpha chain (trpA, PA0035); Tryptophan synthase beta chain (trpB, PA0036); Tryptophanyl-tRNA synthetase (trpS, PA4439)

Metabolites:
N-(5-phosphoribosyl)-anthranilate; (1S,2R)-1-C-(indol-3-yl)glycerol 3-phosphate; 1-(o-carboxyphenylamino)-1'-deoxyribulose 5'-phosphate; 2-Aminoacrylic acid; 2-Aminobenzoic acid; 3-Hydroxyanthranilic acid; Acetoacetyl-CoA; Acetyl-CoA; Adenosine monophosphate; Adenosine triphosphate; Ammonia; Ammonium; Carbon dioxide; Chorismate; Cinnavalininate; Coenzyme A; Crotonoyl-CoA; D-Glyceraldehyde 3-phosphate; Glutaryl-CoA; Hydrogen ion; Hydrogen peroxide; Indole; L-Glutamate; L-Glutamine; L-Serine; L-Tryptophan; NAD; NADH; Oxoadipic acid; Oxygen; Phosphoribosyl pyrophosphate; Pyrophosphate; Pyruvic acid; Quinolinic acid; Water; alpha-Ketoglutarate

Pathway: Tryptophan metabolism (PW000815, pae00380)